# SNAP29 mutation
KEGG variant 9342v1, Homo sapiens
Type: Loss of function
Gene: SNAP29  synaptosomal-associated protein 29

Variations
* mutations; OmimVar: 604202

Networks
* Autophagy (nt06532)
* Lysosome biogenesis (nt06550)

Diseases
* CEDNIK syndrome (H00799)

References
* Fuchs-Telem D et al. CEDNIK syndrome results from loss-of-function mutations in SNAP29. Br J Dermatol 164:610-6 (2011) doi:10.1111/j.1365-2133.2010.10133.x
* Mastrodonato V et al. How to use a multipurpose SNARE: The emerging role of Snap29 in cellular health. Cell Stress 2:72-81 (2018) doi:10.15698/cst2018.04.130
